D5Ertd579e: innate immunity interactions
Curated in InnateDB. Organism: Mus musculus.

D5Ertd579e interacts with Tal1 (physical association; D5Ertd579e dna). chromatin immunoprecipitation assay, hematopoietic progenitor cell, hematopoietic cell line, PMID 19346495